Obidoxime Chloride
organism not stated, Comparative Toxicogenomics Database, MeSH D009768

Interactions in context:
- Obidoxime Chloride inhibits the reaction [cyclohexyl methylphosphonofluoridate results in decreased activity of ACHE protein] (PMID 18588863)
- Obidoxime Chloride inhibits the reaction [Organophosphorus Compounds results in decreased activity of ACHE protein] (PMID 18588863)
- Obidoxime Chloride inhibits the reaction [VX-agent results in decreased activity of ACHE protein] (PMID 18588863)
